Organism: Escherichia coli K-12
Cofactors: 4Fe-4S
EC: 1.3.99.22

Function:
Involved in coproporphyrinogen oxidase activity. Anaerobic transformation of coproporphyrinogen-III into protoporphyrinogen-IX.

Reactions catalysed:
S-Adenosylmethionine + Coproporphyrinogen III => 5'-Deoxyadenosine + L-Methionine + Carbon dioxide + Protoporphyrinogen IX

Enzyme or complex: coproporphyrinogen III dehydrogenase (Oxygen-independent coproporphyrinogen-III oxidase, hemN, UniProt P32131)